Complex: Ric-8A G(q) alpha subunit complex
Species: Rattus norvegicus
Database: CORUM
Functions: guanyl-nucleotide exchange factor activity
Purification: two hybrid; cosedimentation
Reference: PMID 12509430

Subunits (2):
- Gnaq (G protein subunit alpha q): Guanine nucleotide-binding protein G
- Ric8a (RIC8 guanine nucleotide exchange factor A): Synembryn-A
